Relations of Homo sapiens CEACAM1 in Comparative Toxicogenomics Database, through Pathway Commons
This database curates links between chemicals and genes. Its gene-to-gene pairs are inferred by rule, often only because both genes are linked to the same chemical, so the cited papers may not show a direct effect.

CEACAM1 has its state changed by AGL [PMID 19924377, 24700805]; AHR [PMID 8738555, 19924377]; DEK [PMID 19924377, 28558019]; ESR1 [PMID 19924377, 31520823]; FAM66C [PMID 19924377, 34418280]; FGF21 [PMID 15902306, 19924377]; G3BP1 [PMID 19924377, 35945655]; HNF1B [PMID 19924377, 32623698]; IGF1 [PMID 19924377, 29330302]; INS [PMID 3511099, 7956951, 8725009, 8895337, 9589670, 11162573 and 20 more]; KCND2 [PMID 19924377, 34418280]; LPL [PMID 19924377, 20628023]; MIR23B [PMID 19924377, 34418280]; NAT2 [PMID 19924377]; NR0B2 [PMID 19924377, 22062806]; NR1I2 [PMID 19924377, 24204015, 26616219]; NUPR1 [PMID 16822955, 19924377]; PKM [PMID 19924377, 22574221]; PON2 [PMID 16185677, 19924377]; PPARA [PMID 19924377, 20404010]; PPARG [PMID 19924377, 32623698]; RBP4 [PMID 19924377, 31228551]; RETN [PMID 14671216, 19924377]; RNASEL [PMID 19924377, 24651439]; SGK2 [PMID 19924377, 24204015].
CEACAM1 has its state changed by SLC2A1 [PMID 19924377, 21265952, 23615963]; SLC5A1 [PMID 19924377, 23927891]; TNF [PMID 7956951, 19924377, 20943792]; YWHAZ [PMID 19924377, 35945655].
CEACAM1 is affected by (-)-demecolcine [PMID 23649840]; 17beta-estradiol [PMID 15289156, 19619570]; 2,3,7,8-tetrachlorodibenzodioxine [PMID 16054898, 18796159, 19619570, 19770486, 20959002, 23152189 and 4 more]; 3,4-dichloroaniline [PMID 24172598]; 5-aza-2'-deoxycytidine [PMID 23300844]; Glucose [PMID 19924377]; N(alpha)-methyl-L-tryptophan [PMID 31054353]; N-Nitrosopyrrolidine [PMID 32234424]; O-methyleugenol [PMID 32234424]; Resveratrol [PMID 15280659, 25888808]; Vincristine [PMID 23649840]; aflatoxin B1 [PMID 20106945, 21641981, 22100608]; all-trans-retinoic acid [PMID 23830798, 33167477]; aristolochic acid A [PMID 33212167]; azaspiracid [PMID 21853993, 28939011]; benzo[a]pyrene [PMID 21632981, 26238291, 27901495, 32234424]; benzo[a]pyrene diol epoxide I [PMID 26238291]; bis(2-chloroethyl) sulfide [PMID 25102026, 33491125]; bisphenol A [PMID 12075121, 22576693, 33221593]; butanal [PMID 26079696]; caffeine [PMID 35688186]; calcitriol [PMID 26485663]; camptothecin [PMID 17374387]; cisplatin [PMID 20705681, 23300844, 27392435]; crocidolite asbestos [PMID 25351596].
CEACAM1 is affected by cyclosporin A [PMID 19770486, 20106945, 25562108]; daunorubicin [PMID 17374387]; dicrotophos [PMID 28302478]; dinophysistoxin 1 [PMID 21853993, 28939011]; diuron [PMID 24172598]; entinostat [PMID 27188386]; ethyl methanesulfonate [PMID 23649840]; etoposide [PMID 17374387]; folic acid [PMID 24657277]; formaldehyde [PMID 23649840, 28937961]; hydrogen peroxide [PMID 20044591]; hydroquinone O-beta-D-glucopyranoside [PMID 17103032]; ibuprofen [PMID 17070997]; isotretinoin [PMID 20436886]; kojic acid [PMID 16595896]; leflunomide [PMID 24136188, 28988120]; methotrexate [PMID 24657277]; methyl methanesulfonate [PMID 23649840]; methylarsonous acid [PMID 22108045]; ozone [PMID 16330353, 19555225, 31476115]; paclitaxel [PMID 20705681]; paracetamol [PMID 17522070, 21420995, 29067470]; progesterone [PMID 18692832]; rofecoxib [PMID 17070997]; silicon dioxide [PMID 22300531, 25895662].
CEACAM1 is affected by testosterone [PMID 20600201, 21669218, 33359661]; trichostatin A [PMID 24935251]; valproic acid [PMID 23527032, 29154799].